RAP1B: innate immunity interactions
Curated in InnateDB. Organism: Homo sapiens.

- APP physically associates with RAP1B (physical association). protein array, PMID 21832049